Phenylpropanoid biosynthesis in Geobacillus icigianus
Subsystem of Kulyashov2020 - Genome-Scale Metabolic Model for Geobacillus icigianus (BioModels BIOMD0000001091), a genome-scale metabolic model of Geobacillus icigianus. It holds 5 reactions and 4 genes.
The model assigns no subsystems; reactions are grouped by the KEGG pathway of their KEGG reaction, so a group may be only a fragment of its pathway.

1. sinapoyl aldehyde:NAD oxidoreductase, EC 1.2.1.68
   Sinapaldehyde + H2O + NAD ⇌ Sinapate + 2 H+ + NADH  (cytosol)
   Genes: EP10_09530 and KFX33289.1
   KEGG R07441; MetaNetX MNXR111076

2. sinapoyl aldehyde:NADP oxidoreductase, EC 1.2.1.68
   Sinapaldehyde + H2O + NADP ⇌ Sinapate + 2 H+ + NADPH  (cytosol)
   Genes: EP10_09530 and KFX33289.1
   KEGG R07442; MetaNetX MNXR111077

3. Coniferyl aldehyde:NAD oxidoreductase, EC 1.2.1.68
   Ferulaldehyde + H2O + NAD ⇌ Ferulate + 2 H+ + NADH  (cytosol)
   Genes: EP10_09530 and KFX33289.1
   Rhea 23971, 23965; KEGG R05700; MetaNetX MNXR96813

4. Coniferyl aldehyde:NADP oxidoreductase, EC 1.2.1.68
   Ferulaldehyde + H2O + NADP ⇌ Ferulate + 2 H+ + NADPH  (cytosol)
   Genes: EP10_09530 and KFX33289.1
   Rhea 23967; KEGG R05701; MetaNetX MNXR109771

5. L-phenylalanine ammonia-lyase (trans-cinnamate-forming), EC 4.3.1.24, 4.3.1.5, 4.3.1.25
   L-Phenylalanine ⇌ (E)-Cinnamate + NH3  (cytosol)
   Genes: EP10_03315 and KFX35657.1
   Rhea 21387; KEGG R00697; MetaNetX MNXR106649